A representative network of the CT genes in spermatogenesis and tumourigenesis
Bioinformatics for spermatogenesis: annotation of male reproduction based on proteomics. Tao Zhou, et al. Asian J Androl. 2013 Sep;15(5):594-602. PMC3881641, F3

A representative network of the CT genes in spermatogenesis and tumourigenesis. Drawn by Pathway Studio, this graph shows the relationship of 11 representative biological terms (including four disease terms and seven cell processes) and 64 CT genes. Red, yellow and purple labels represent the CT genes, cell processes and disease terms, respectively. Grey, blue and green lines represent the relationships with the regulation, expression and promoter binding, respectively.

Possible Homo sapiens genes, matched automatically to the figure's text: MED23, MED26, MED1, MED7, MED14, MED17, MED27
